L-Glutamyl-tRNA-Glu (cpd12227) in ModelSEED biochemistry

formula C25H34N6O19P2R2, charge -2, mass 380.0

Synonyms: L-Glutamyl-tRNA(Glu); L-glutamyl-tRNA(Glu)

KEGG C02987; BiGG glutrna

Formed in:
- Protein <=> L-Glutamyl-tRNA-Glu (rxn05787)
- ATP + L-Glutamate + tRNA-Glu <=> PPi + AMP + H+ + L-Glutamyl-tRNA-Glu (rxn06937, EC 6.1.1.17, 6.1.1.24)
- ATP + L-Glutamate <=> PPi + AMP + L-Glutamyl-tRNA-Glu (rxn13032)
- 33 ATP + 26 L-Glutamate + 12 tRNA-Glu <=> 22 PPi + 43 AMP + 6 H+ + 6 L-Glutamyl-tRNA-Glu (rxn31475)
- L-Glutamyl-tRNA-Glu [inside] <=> L-Glutamyl-tRNA-Glu [outside] (rxn31805)
Consumed in:
- NADPH + H+ + L-Glutamyl-tRNA-Glu <=> NADP + L-Glutamate1-semialdehyde + tRNA-Glu (rxn06591, EC 1.2.1.70)
- 4.2 ATP + 0.05 L-Lysyl-tRNA + 0.13 L-Alanyl-tRNA + 0.07 L-Leucyl-tRNA + 0.03 L-Arginyl-tRNA + 0.04 Gln-tRNA(Gln) + 0.2 Glycyl-tRNA(Gly) + 0.02 L-Methionyl-tRNA + 0.04 L-Seryl-tRNA(Ser) + 0.08 L-Valyl-tRNA(Val) + 0.04 L-Prolyl-tRNA(Pro) + 0.02 L-Tyrosyl-tRNA(Tyr) + 0.04 L-Aspartyl-tRNA(Asp) + 0.04 L-Glutamyl-tRNA-Glu + 0.01 L-Histidyl-tRNA(His) + 0.05 L-Threonyl-tRNA(Thr) + 0.02 L-Cysteinyl-tRNA(Cys) + 0.05 L-Isoleucyl-tRNA(Ile) + 0.04 Asn-tRNA(Asn) + 0.02 L-Phenylalanyl-tRNA(Phe) + 0.01 L-Tryptophanyl-tRNA(Trp) <=> 4.2 ADP + 4.2 Phosphate + 0.0988 Protein + 0.02 tRNA(Tyr) + 0.13 tRNA(Ala) + 0.03 tRNA(Arg) + 0.04 tRNA(Asn) + 0.04 tRNA(Asp) + 0.02 tRNA(Cys) + 0.04 tRNA(Gln) + 0.04 tRNA-Glu + 0.2 tRNA(Gly) + 0.01 tRNA(His) + 0.05 tRNA(Ile) + 0.07 tRNA(Leu) + 0.05 tRNA(Lys) + 0.02 tRNA(Met) + 0.02 tRNA(Phe) + 0.04 tRNA(Pro) + 0.04 tRNA(Ser) + 0.05 tRNA(Thr) + 0.01 tRNA(Trp) + 0.08 tRNA(Val) (rxn12192)
- H2O + ATP + L-Glutamine + L-Glutamyl-tRNA-Glu <=> ADP + Phosphate + L-Glutamate + H+ + Gln-tRNA(Gln) (rxn12662)
- 19974 H2O + 19944 GTP + 1083 L-Alanyl-tRNA + 777 L-Leucyl-tRNA + 449 L-Arginyl-tRNA + 524 Gln-tRNA(Gln) + 934 Glycyl-tRNA(Gly) + 257 L-Methionyl-tRNA + 598 L-Seryl-tRNA(Ser) + 596 L-Valyl-tRNA(Val) + 436 L-Prolyl-tRNA(Pro) + 253 L-Tyrosyl-tRNA(Tyr) + 660 L-Aspartyl-tRNA(Asp) + 612 L-Glutamyl-tRNA-Glu + 177 L-Histidyl-tRNA(His) + 566 L-Threonyl-tRNA(Thr) + 107 L-Cysteinyl-tRNA(Cys) + 506 L-Isoleucyl-tRNA(Ile) + 507 Asn-tRNA(Asn) + 330 L-Phenylalanyl-tRNA(Phe) + 125 L-Tryptophanyl-tRNA(Trp) + 505 L-Lysine-tRNA (Lys) <=> 19944 Phosphate + 19944 GDP + 28346 H+ + 253 tRNA(Tyr) + 1083 tRNA(Ala) + 449 tRNA(Arg) + 507 tRNA(Asn) + 660 tRNA(Asp) + 107 tRNA(Cys) + 524 tRNA(Gln) + 612 tRNA-Glu + 934 tRNA(Gly) + 177 tRNA(His) + 506 tRNA(Ile) + 777 tRNA(Leu) + 505 tRNA(Lys) + 257 tRNA(Met) + 330 tRNA(Phe) + 436 tRNA(Pro) + 598 tRNA(Ser) + 566 tRNA(Thr) + 125 tRNA(Trp) + 596 tRNA(Val) + protein for shewanella MR-1 (aerobic growth) (rxn13742)
- L-Glutamyl-tRNA-Glu <=> tRNA-Glu + L-Glutamate_biomass (rxn31113)